# RPL23A (ribosomal protein L23a)

Organism: Homo sapiens
Source: PhosphoSitePlus regulatory sites

Modified sites with a known effect (3):
- K78 ubiquitylation: LDHYAIIkFPLTTES | domain Ribosomal_L23 | function: protein degradation; ubiquitination | process: transcription, altered | note: HERC3 could control protein expression and ubiquitination of c-Myc/p21 via RPL23A | PMID 35637966
- K89 ubiquitylation: TTESAMKkIEDNNTL | function: protein degradation; ubiquitination | process: transcription, altered | note: HERC3 could control protein expression and ubiquitination of c-Myc/p21 via RPL23A | PMID 35637966
- K123 ubiquitylation: LYDIDVAkVNTLIRP | domain Ribosomal_L23 | function: protein degradation; ubiquitination | process: transcription, altered | note: HERC3 could control protein expression and ubiquitination of c-Myc/p21 via RPL23A | PMID 35637966

Protein type: Ribosomal; Translation
UniProt: P62750
